Organism: Homo sapiens
Source: ICELLNET v2

Ligand -> receptor pairs (+ joins subunits):
LGALS9 -> HAVCR2 (PMID 16286920, 27192565)
HMGB1 -> HAVCR2 (PMID 22842346, 27192565)
CEACAM1 -> HAVCR2 (PMID 25363763, 27192565)

Ligand-side genes: CEACAM1 (Cell adhesion molecule CEACAM1); HMGB1 (High mobility group protein B1); LGALS9 (Galectin-9)
Receptor genes: HAVCR2 (Hepatitis A virus cellular receptor 2)

Signalling family: Checkpoint: TIM